Reaction: PMF (MNXM01) [side 1] + S-methyl-L-methionine (MNXM681265) [side 1] = PMF (MNXM01) [side 2] + S-methyl-L-methionine (MNXM681265) [side 2]
Mass and charge balanced. Transport between compartments.
Compounds:
- PMF (MNXM01; mnx:PMF), H, charge 1, SMILES [H+]
- S-methyl-L-methionine (MNXM681265; chebi:58252), C6H14NO2S, charge 1, SMILES C[S+](C)CC[C@H]([NH3+])C(=O)[O-]

The same reaction in each source database:
- ModelSEED: H+ [outside] + S-Methyl-L-methionine [outside] = H+ [inside] + S-Methyl-L-methionine [inside]

Names: S-methylmethionine permease (periplasm); MMETt2pp; S-methylmethionine permease; S-methylmethionine permease 1; MMP1

Source identifiers: ModelSEED rxn08944, ModelSEED rxn09671
MetaNetX MNXR145647
